Pathway figure: Temporal Alterations of Sphingolipids in Optic Nerves After Indirect Traumatic Optic Neuropathy
Paper: Temporal Alterations of Sphingolipids in Optic Nerves After Indirect Traumatic Optic Neuropathy. Muhammad Z. Chauhan, et al. Ophthalmol Sci. 2023 Mar;3(1):100217. PMC9574713, F7
Text mining of the figure suggests these Homo sapiens genes: ASAH1, ARSA, GALC, UGT8, UGCG, GBA2

Caption: A schematic diagram of the findings in the context of the ceramide (Cer) metabolism pathway. The summary diagram depicts the Golgi body and lysosome as indicated. In the Golgi body, the ceramide could be converted into glucosylceramide (GlcCer) by UGCG or galactosylceramide (GalCer) by UGT8. Sphingomyelin (SM) is generated from Cer by SGMS. GalCer is the metabolic precursor to sulfatide (ST) through the action of CST. Glucosylceramide is released by Golgi into the cytosol that reaches the lysosomes. The Golgi releases glucosylceramide into the cytoplasm, where it reaches the lysosomes. Ceramides can be synthesized from GlcCer in lysosomes via GBA; alternatively, ASAH1 can convert the pool of GlcCer to glucosylsphingosine (GluSph). CerG1 = hexosylceramide.
